# NCR3-CD247 complex

Organism: Homo sapiens

## Subunits
T-cell surface glycoprotein CD3 zeta chain (CD247, UniProt P20963). Probable role in assembly and expression of the TCR complex as well as signal transduction upon antigen triggering.
Natural cytotoxicity triggering receptor 3 (NCR3, UniProt O14931). Cytotoxicity-activating receptor that contributes to the increased efficiency of activated natural killer (NK) cells to mediate tumor cell lysis. Engagement of NCR3 by BAG6 also promotes dendritic cell (DC) maturation, both through killing those DCs that did not properly acquire a mature phenotype, and inducing NK cells to release TNFA and IFNG, which promotes DC maturation.